MNXR134154: haloalkane dehalogenase

Reaction: compound 0047511 + H2O = H(+) + butan-1-ol + chloride
Mass and charge balanced.
Compounds:
- compound 0047511 (MNXM165476; envipathM:650babc9-9d68-4b73-9332-11972ca26f7b/compound/0feed534-7139-4592-82b8-d26693f8b2e2), C4H9Cl, charge 0, SMILES CCCCCl
- H2O (WATER; mnx:WATER), H2O, charge 0, SMILES [H]O[H]
- H(+) (MNXM1; mnx:PROTON), H, charge 1, SMILES [H+]
- butan-1-ol (MNXM3230; chebi:28885), C4H10O, charge 0, SMILES CCCCO
- chloride (MNXM735978; chebi:17996), Cl, charge -1, SMILES [Cl-]
EC numbers: 3.8.1.5 (haloalkane dehalogenase)

The same reaction in each source database:
- SABIO-RK 9969: H2O + 1-Chlorobutane = Cl- + 1-Butanol
